MNXR118292: reaction in the MetaNetX namespace

Reaction: NADH + 5-dehydro-L-gluconate + 2 H(+) = L-gluconic acid + NAD(+)
Mass and charge balanced.
Compounds:
- NADH (MNXM10; chebi:57945), C21H27N7O14P2, charge -2, SMILES NC(=O)C1=CN([C@@H]2O[C@H](COP(=O)([O-])OP(=O)([O-])OC[C@H]3O[C@@H](N4C=NC5=C4N=CN=C5N)[C@H](O)[C@@H]3O)[C@@H](O)[C@H]2O)C=CC1
- 5-dehydro-L-gluconate (MNXM114460; chebi:137108), C6H9O7, charge -1, SMILES O=C([O-])[C@@H](O)[C@H](O)[C@@H](O)C(=O)CO
- H(+) (MNXM1; mnx:PROTON), H, charge 1, SMILES [H+]
- L-gluconic acid (MNXM114524; chebi:86359), C6H12O7, charge 0, SMILES O=C(O)[C@@H](O)[C@H](O)[C@@H](O)[C@@H](O)CO
- NAD(+) (MNXM8; chebi:57540), C21H26N7O14P2, charge -1, SMILES NC(=O)C1=CC=C[N+]([C@@H]2O[C@H](COP(=O)([O-])OP(=O)([O-])OC[C@H]3O[C@@H](N4C=NC5=C4N=CN=C5N)[C@H](O)[C@@H]3O)[C@@H](O)[C@H]2O)=C1
EC numbers: 1.1.1

The same reaction in each source database:
- MetaCyc RXN-13773: L-gluconate + NAD+ => 5-dehydro-L-gluconate + NADH + H+
- ModelSEED rxn40772: NAD + L-gluconate = NADH + H+ + 5-dehydro-L-gluconate
